Equation: 20-oxo-5-O-beta-D-mycaminosyltylonolide + 2 reduced [2Fe-2S]-[ferredoxin] + O2 + 2 H(+) = 5-O-beta-D-mycaminosyltylonolide + 2 oxidized [2Fe-2S]-[ferredoxin] + H2O
Left side:
- 20-oxo-5-O-beta-D-mycaminosyltylonolide [5-O-β-D-mycaminosyl-20-oxotylonolide(1+)]: CHEBI:76803; formula C31H52NO9, charge 1; SMILES CC[C@H]1OC(=O)C[C@@H](O)[C@H](C)[C@@H](O[C@@H]2O[C@H](C)[C@@H](O)[C@H]([NH+](C)C)[C@H]2O)[C@@H](CC=O)C[C@@H](C)C(=O)/C=C/C(C)=C/[C@@H]1C
- O2 [dioxygen]: CHEBI:15379; formula O2, charge 0; SMILES O=O
- 2 x reduced [2Fe-2S]-[ferredoxin]: GENERIC:10001; reactive part [2Fe-2S](1+) (CHEBI:33738)
- 2 x H(+) [hydron]: CHEBI:15378; formula H, charge 1; SMILES [H+]
Right side:
- 5-O-beta-D-mycaminosyltylonolide [5-O-mycaminosyltylonolide(1+)]: CHEBI:76804; formula C31H52NO10, charge 1; SMILES CC[C@H]1OC(=O)C[C@@H](O)[C@H](C)[C@@H](O[C@@H]2O[C@H](C)[C@@H](O)[C@H]([NH+](C)C)[C@H]2O)[C@@H](CC=O)C[C@@H](C)C(=O)/C=C/C(C)=C/[C@@H]1CO
- H2O [water]: CHEBI:15377; formula H2O, charge 0; SMILES O
- 2 x oxidized [2Fe-2S]-[ferredoxin]: GENERIC:10000; reactive part [2Fe-2S](2+) (CHEBI:33737)
Reaction SMILES (left to right): CC[C@H]1OC(=O)C[C@@H](O)[C@H](C)[C@@H](O[C@@H]2O[C@H](C)[C@@H](O)[C@H]([NH+](C)C)[C@H]2O)[C@@H](CC=O)C[C@@H](C)C(=O)/C=C/C(C)=C/[C@@H]1C.S1[Fe]S[Fe+]1.S1[Fe]S[Fe+]1.O=O.[H+].[H+]>>CC[C@H]1OC(=O)C[C@@H](O)[C@H](C)[C@@H](O[C@@H]2O[C@H](C)[C@@H](O)[C@H]([NH+](C)C)[C@H]2O)[C@@H](CC=O)C[C@@H](C)C(=O)/C=C/C(C)=C/[C@@H]1CO.S1[Fe+]S[Fe+]1.S1[Fe+]S[Fe+]1.[H]O[H]
Status: approved, chemically balanced.

Enzymes curated in Swiss-Prot (1 proteins, 1 organisms):
- Streptomyces fradiae (Streptomyces roseoflavus): tylH1 (Q9ZHQ1; curator inference; PMID:7283418)

Literature: PMID:15489173, PMID:7283418

Enzyme classification: EC 1.14.15.34, 20-oxo-5-O-mycaminosyltylactone 23-monooxygenase
Cross-references: MetaCyc RXN-15060; KEGG R10656
Rhea entry RHEA:24524.
